Organism: Pseudomonas aeruginosa PAO1
Location: Unknown
General function: oxidation-reduction process
Specific function: oxidoreductase activity, UDP-N-acetylmuramate dehydrogenase activity, oxidoreductase activity, acting on CH-OH group of donors, flavin adenine dinucleotide binding, catalytic activity

Protein: hypothetical protein (PA4140)